Interdisciplinary technical routes for clinical translation of therapies for ADSCs
Mechanistic insights into adipose-derived stem cells and exosomes in ischemia-reperfusion injury repair: from shared pathways to organ-specific therapeutics. Jiaqian Si, et al. Front Cell Dev Biol. 2025;13(NA). PMC12226585, F2

Interdisciplinary technical routes for clinical translation of therapies for ADSCs.Clinical translation of ADSCs therapies follows a four-stage pathway: cell preparation, delivery optimization, functional enhancement, and real-time monitoring. The figure reveals the main areas of concentration of current research in each area

Possible Homo sapiens genes, matched automatically to the figure's text: TNFSF14, IK, DYRK3, NOC2L, ATP8A2, CXCR4, NLRP3
